Reaction: Myristoyl-CoA + 1-Acyl-sn-glycero-3-phosphoethanolamine <-> Coenzyme A + 1-Acyl-2-myristoyl-sn-glycero-3-phosphoethanolamine (SABIO-RK)

Saccharomyces cerevisiae: 1-acylglycerophosphocholine O-acyltransferase (EC 2.3.1.23), ALE1 (Q08548). Source: Identification and characterization of the major lysophosphatidylethanolamine acyltransferase in Saccharomyces cerevisiae (PMID 17652094).
  - 1-Acyl-sn-glycero-3-phosphoethanolamine + Myristoyl-CoA => 1-Acyl-2-myristoyl-sn-glycero-3-phosphoethanolamine + Coenzyme A; rate law Michaelis-Menten; pH 6, 30 °C; Km(Myristoyl-CoA) 4e-07 M, Vmax 2e-08 mol s^-1 g^-1, concentration(Myristoyl-CoA) 0 to 2e-05 M